Pathway figure: Drug effects on metabolic profiles of Schistosoma mansoni adult male parasites detected by 1H-NMR spectroscopy
Paper: Drug effects on metabolic profiles of Schistosoma mansoni adult male parasites detected by 1H-NMR spectroscopy. Alessandra Guidi, et al. PLoS Negl Trop Dis. 2020 Oct;14(10):e0008767. PMC7580944, F8

Caption: Metabolites modulated by PHX are in bold and metabolites in close proximity, as inferred by extended pathway analysis, are in gray. This scheme is based on the nowadays knowledge of metabolic pathways of animals obtained from KEGG pathway (https://www.genome.jp/kegg/pathway.html), and/or MetaCyc (https://metacyc.org); accordingly to UniProt database). All S. mansoni enzymes are inferred by homology, with the exception of cholinesterase (f.) and choline oxidase/aldehyde dehydrogenase (g. and/or h.) activity that were experimentally demonstrated to be present in the parasite [,]. In addition, a glycerol/glutamine metabolic axis (n.) was experimentally demonstrated for S. mansoni []. a. Smp_054800, Smp_162910; b. Smp_025160, Smp_031190, Smp_166500, Smp_166530, Smp_171820; c. Smp_132570; d. Smp_124730; e. Smp_146910; g. Smp_094500, Smp_212180; h. methyltransferases; i. betaine-homocysteine S-methyltransferase; j. dimethyl-glycine dehydrogenase; k. sarcosine dehydrogenase; l. Smp_144570, Smp_179710; m. alanine-glyoxylate aminotransferase; n. glycerol kinase. 2-oxoacid refers to pyruvate or 2-oxoglutarate which react with glycine to give alanine or glutammate, respectively. * Highlights metabolites of the Kennedy pathway. Single-headed or double-headed arrows stand for alleged one-way or both-way reactions. Dotted lines indicate reactions inferred by analogy but not annotated in KEGG, while continuous lines indicate reactions with enzymes annotated in KEGG.
